Candidate Homo sapiens genes, from OCR of the figure and alias matching: DES, AGRN, CD46, CDH1, CSPG4, EGF, ENHO, FN1, GRN, KIT, L1CAM, LIFR, MPZ, OCLN, PTN, PTPRM, SPP1, AN, TGFBR2, SMAD3, JUN, MYC, EMP1, YBX3, SP1, TCF4, AXL, CYP1B1, FGL2, VIM, ASCL1, EPCAM, PEMT, JAG1

Caption: Mesenchymal Phenotypes Utilize Autocrine and Paracrine Signaling to Reinforce SCLC Subtypes. A Inferred active pathways in the SCLC RPM dataset. Dot size is representative of the relative interaction strength for a given timepoint. Blue circles are pathways known to be involved in EMT signaling. B Inferred CellChat signaling of pathways known to be involved in EMT at TP7. Dot size is proportional to cell number. The legend on the right contains the cell type each dot represents. Line color represents the source of signal/ligand. Line width represents interaction strength. C RPM TP7 SCLC-P/Y cell type inferred signaling network connecting both intercellular and intracellular signaling. The red box contains an illustrative summary of the network. The black box is a legend for the network. Node color represents the role in the signaling pathway. The shape of the ligand nodes represents the subtype source of the ligand. The edges connecting a ligand to a receptor vary in width corresponding to interaction strength. Average log2 fold-change of target gene expression is colored as indicated by the scale bar. Epithelial target genes are indicated by a green border around the node and mesenchymal genes have a black border. D Percentage of lineage-supporting DEGs among DEGs that are either included in the inferred network (In Network) or excluded (Out of Network) for each SCLC subtype. Fisher’s exact test was used to calculate significance and P-values are labeled in red. See Supplementary Table S1 for full statistical analysis. E Inferred CellChat signaling of EMT pathways from other datasets. Left: Human SCLC CDX. Subtypes are characterized through archetype analysis. Middle: HCT116 colon cancer. Subtype labels are Epi (Epithelial), Mes (Mesenchymal), and pEMT (Partial EMT) and they are from the original publication. Left: HER2 breast cancer mouse. Subtype labels are HS (Hormone-sensitive), HR-negative (Hormone-receptor negative), T (Transitional state), and EMT. The more mesenchymal states in these datasets are in bold text and are Y, Mes, and EMT, respectively
Paper: Intercellular signaling reinforces single-cell level phenotypic transitions and facilitates robust re-equilibrium of heterogeneous cancer cell populations. Daniel Lopez, et al. Cell Commun Signal. 2025;23(NA). PMC12392621, F2
Pathway figure: Mesenchymal Phenotypes Utilize Autocrine and Paracrine Signaling to Reinforce SCLC Subtypes
